A KEGG ortholog group

This ortholog is reticulon-like protein B.
KEGG ortholog K29083
Symbol: RTNLB

## Genes in model organisms
* Arabidopsis thaliana (thale cress): RTNLB3, AT1G68230, AT2G01240, AT2G15280, AT2G20590, RTNLB13, AT2G46170, AT3G10260, AT3G10915, AT3G18260, AT3G19460, AT3G54120, AT3G61560, AT4G01230, BTI2, BTI1, AT4G28430, BTI3, AT5G58000
* Oryza sativa japonica (Japanese rice): 107275908, 4325472, 4326742, 4327874, 4328956, 4329102, 4332765, 4334319, 4335583, 4337349, 4338381, 4339382, 4341121, 4342374, 4345164, 9271780, 9272248
